Curated chemical-gene interactions, Comparative Toxicogenomics Database
Organism: Homo sapiens

Interactions in context:
- the compound results in increased stability of and results in increased activity of HIF1A protein (PMID 24244340)

Compound: Prolyl-Hydroxylase Inhibitors (MeSH D064800)
